EPHX2, epoxide hydrolase 2, cytoplasmic (Homo sapiens)
======================================================

Lipid-related gene in the LIPID MAPS Proteome Database (LMP003143). Gene ID 2053. UniProt P34913.

Synonyms: CEH; SEH
Alternate names: bifunctional epoxide hydrolase 2; epoxide hydratase; epoxide hydrolase, soluble; epoxide hydrolase 2, cytosolic
Map Location: 8p21
EC Number: 3.3.2.10
Summary: This gene encodes a member of the epoxide hydrolase family. The protein, found in both the cytosol and peroxisomes, binds to specific epoxides and converts them to the corresponding dihydrodiols. Mutations in this gene have been associated with familial hypercholesterolemia. Alternatively spliced transcript variants have been described. [provided by RefSeq, Feb 2012]
Biophysicochemical Properties: Kinetic parameters: KM=21 uM for threo-9,10-phosphonooxy-hydroxy-octadecanoic acid {ECO
Catalytic Activity: (9S,10S)-10-hydroxy-9- (phosphonooxy)octadecanoate + H(2)O = (9S,10S)-9,10- dihydroxyoctadecanoate + phosphate.
Catalytic Activity: An epoxide + H(2)O = a glycol.
Cofactor: Name=Mg(2+); Xref=ChEBI
Function: Bifunctional enzyme. The C-terminal domain has epoxide hydrolase activity and acts on epoxides (alkene oxides, oxiranes) and arene oxides. Plays a role in xenobiotic metabolism by degrading potentially toxic epoxides. Also determines steady-state levels of physiological mediators. The N-terminal domain has lipid phosphatase activity, with the highest activity towards threo- 9,10-phosphonooxy-hydroxy-octadecanoic acid, followed by erythro- 9,10-phosphonooxy-hydroxy-octadecanoic acid, 12-phosphonooxy- octadec-9Z-enoic acid, 12-phosphonooxy-octadec-9E-enoic acid, and p-nitrophenyl phospate. {ECO
Induction: By compounds that cause peroxisome proliferation such as clofibrate, tiadenol and fenofibrate.
Ptm: The N-terminus is blocked.
Ptm: The covalent modification of cysteine by 15-deoxy-Delta12,14- prostaglandin-J2 is autocatalytic and reversible. It may occur as an alternative to other cysteine modifications, such as S- nitrosylation and S-palmitoylation (Probable).
Similarity: Belongs to the AB hydrolase superfamily. Epoxide hydrolase family.
Subcellular Location: Cytoplasm. Peroxisome.
Subunit: Homodimer. {ECO
KEGG pathways: Arachidonic acid metabolism; Peroxisome
Reactome pathways: Synthesis of epoxy (EET) and dihydroxyeicosatrienoic acids (DHET)
GO function: 10-hydroxy-9-(phosphonooxy)octadecanoate phosphatase activity (IEA); epoxide hydrolase activity (IDA); lipid phosphatase activity (IDA); magnesium ion binding (IDA); phosphatase activity (IDA); protein homodimerization activity (IDA); receptor binding (IPI); toxic substance binding (IDA)
GO process: arachidonic acid metabolic process (TAS); cellular calcium ion homeostasis (NAS); cholesterol homeostasis (IDA); dephosphorylation (IDA); drug metabolic process (NAS); epoxygenase P450 pathway (TAS); inflammatory response (NAS); phospholipid dephosphorylation (IDA); positive regulation of gene expression (IDA); positive regulation of vasodilation (NAS); reactive oxygen species metabolic process (NAS); regulation of blood pressure (NAS); regulation of cholesterol metabolic process (IMP); response to toxic substance (NAS); small molecule metabolic process (TAS); stilbene catabolic process (IDA); xenobiotic metabolic process (NAS)
GO component: cytosol (IDA); extracellular vesicular exosome (IDA); peroxisome (IDA)
Domains: Alpha/Beta hydrolase fold; Alpha/beta hydrolase fold-1; Epoxide hydrolase-like; HAD hydrolase, subfamily IA; HAD-like domain; Phosphoglycolate phosphatase, domain 2; Predicted HAD-superfamily phosphatase, subfamily IA/Epoxide hydrolase, N-terminal